ATP5MC1 (ATP synthase, H+ transporting, mitochondrial Fo complex, subunit C1 (subunit 9))
Signalling relations curated in SPIKE. Organism: Homo sapiens.

- Member of: ATPase CF(0) (complex)